Austrobailignan 1
KEGG compound C10546

[Properties]
Formula: C21H18O7
Exact mass: 382.1053
Mol weight: 382.36

[Classification]
Phytochemical compounds > Phenylpropanoids > Lignans > Lignans

[Cross-references]
CAS: 55955-07-2
PubChem: 12729
KNApSAcK: C00002589
NIKKAJI: J11.089B
